(R)-2-hydroxyglutaryl-CoA dehydratase
EC 4.2.1.167
Class: Lyases > Carbon-oxygen lyases > Hydro-lyases
Systematic name: (R)-2-hydroxyglutaryl-CoA hydro-lyase ((E)-glutaconyl-CoA-forming)
Also called: hgdAB (gene names)

Reaction:
  (R)-2-hydroxyglutaryl-CoA = (E)-glutaconyl-CoA + H2O

Substrates:
  (R)-2-hydroxyglutaryl-CoA

Products:
  (E)-glutaconyl-CoA; H2O

Comment:
  The enzymes from the bacteria Acidaminococcus fermentans and Clostridium symbiosum are involved in the fermentation of L-glutamate. The enzyme contains [4Fe-4S] clusters, FMNH2 and riboflavin. It must be activated by an activator protein. Once activated, it can catalyse many turnovers.

Orthologs:
  (R)-2-hydroxyglutaryl-CoA dehydratase subunit beta (hgdB, K20904)
  (R)-2-hydroxyglutaryl-CoA dehydratase subunit alpha (hgdA, K20903)

History:
  EC 4.2.1.167 created 2016

References:
  Buckel W. The reversible dehydration of (R)-2-hydroxyglutarate to (E)-glutaconate. Eur J Biochem 106:439-47 (1980) PMID:7398622
  Schweiger G et al. Purification of 2-hydroxyglutaryl-CoA dehydratase from Acidaminococcus fermentans. An iron-sulfur protein. Eur J Biochem 169:441-8 (1987) PMID:3691501
  Muller U and Buckel W. Activation of (R)-2-hydroxyglutaryl-CoA dehydratase from Acidaminococcus fermentans. Eur J Biochem 230:698-704 (1995) PMID:7607244
  Hans M et al. 2-hydroxyglutaryl-CoA dehydratase from Clostridium symbiosum. Eur J Biochem 265:404-14 (1999) PMID:10491198
  Locher KP et al. Crystal structure of the Acidaminococcus fermentans 2-hydroxyglutaryl-CoA dehydratase component A. J Mol Biol 307:297-308 (2001) PMID:11243821
  Parthasarathy A et al. Substrate specificity of 2-hydroxyglutaryl-CoA dehydratase from Clostridium symbiosum: toward a bio-based production of adipic acid. Biochemistry 50:3540-50 (2011) PMID:21434666
